HIRA-interacting protein 3 (gene HIRIP3, UniProt Q9BW71, HMDBP11549, locus 16p11.2)

Organism: Homo sapiens
Type: enzyme
Location: Nucleus
General function: Translation, ribosomal structure and biogenesis
Specific function: May play a role in chromatin function and histone metabolism via its interaction with HIRA and histones
Domains: CHZ (PF09649)

Associated metabolites:
Docosanoyl-CoA

References:
PMID 15489334, PMID 18669648, PMID 19690332, PMID 15302935, PMID 17081983, PMID 19413330, PMID 16964243, PMID 17287340, PMID 17693683, PMID 16083285, PMID 19367720, PMID 9710638, PMID 17391060